A mathematical model


Rules and equations
- d(Vv)/dt = {0 if time >= awake_start_v and time < awake_end_v; otherwise (v_vm * Qm + D - Vv) / (tau_v / 3600)}
- d(Vm)/dt = {0 if time >= awake_start_m and time < awake_end_m; otherwise (A + v_mv * Qv - Vm) / (tau_m / 3600)}
- d(H)/dt = (mu * Qm - H) / chi
- Qv = Qmax / (1 + exp((-(Vv - theta)) / sigma))
- Qm = Qmax / (1 + exp((-(Vm - theta)) / sigma))
- D = v_vc * C + v_vh * H
- C = c0 + cos(omega * (time - alpha))
- omega = 2 * pi / 24

Parameters
Vv = -12.5; tau_v = 10; v_vm = -2.1; awake_start_v (awake_start) = 167.04; awake_end_v (awake_end) = 240; Vm = 0; tau_m = 10; v_mv = -1.8; A = 1.3; awake_start_m (awake_start) = 160; awake_end_m (awake_end) = 240; H = 15
chi = 45; mu = 4.4; c0 = 4.5; alpha = 0; v_vc = -2.9; v_vh = 1; Qmax = 100; theta = 10; sigma = 3

This is Phillips2008_AscendingArousalSystem_SleepDeprivation (BioModels MODEL1006230115).

Publication: PMID 18805427

This a model from the article:
Sleep deprivation in a quantitative physiologically based model of the ascending arousal system.
Phillips AJ, Robinson PA. J Theor Biol 2008 Dec 21;255(4):413-23 18805427 ,
Abstract:
A physiologically based quantitative model of the human ascending arousal system is used to study sleep deprivation after being calibrated on a small set of experimentally based criteria. The model includes the sleep-wake switch of mutual inhibition between nuclei which use monoaminergic neuromodulators, and the ventrolateral preoptic area. The system is driven by the circadian rhythm and sleep homeostasis. We use a small number of experimentally derived criteria to calibrate the model for sleep deprivation, then investigate model predictions for other experiments, demonstrating the scope of application. Calibration gives an improved parameter set, in which the form of the homeostatic drive is better constrained, and its weighting relative to the circadian drive is increased. Within the newly constrained parameter ranges, the model predicts repayment of sleep debt consistent with experiment in both quantity and distribution, asymptoting to a maximum repayment for very long deprivations. Recovery is found to depend on circadian phase, and the model predicts that it is most efficient to recover during normal sleeping phases of the circadian cycle, in terms of the amount of recovery sleep required. The form of the homeostatic drive suggests that periods of wake during recovery from sleep deprivation are phases of relative recovery, in the sense that the homeostatic drive continues to converge toward baseline levels. This undermines the concept of sleep debt, and is in agreement with experimentally restricted recovery protocols. Finally, we compare our model to the two-process model, and demonstrate the power of physiologically based modeling by correctly predicting sleep latency times following deprivation from experimental data.
This model was taken from the CellML repository and automatically converted to SBML.
The original model was: Phillips AJ, Robinson PA. (2008) - version=1.0
The original CellML model was created by:
Catherine Lloyd
The University of Auckland